NUMB
Type: protein
Organism: Homo sapiens
Identifier: P49757
Protein name: Protein numb homolog

Curated causal relations that act on it:
1. AAK1 (AP2-associated protein kinase 1) up-regulates NUMB by phosphorylation at Thr102 (LRVVDEKtKDLIVDQ).
  Evidence (PMID 18657069; Homo sapiens): Collectively, these observations demonstrate that numb endocytic activity is regulated by aak1 and that phosphorylation may be a critical step in promoting coated pit maturation.
2. MSI1 (RNA-binding protein Musashi homolog 1) down-regulates NUMB by binding.
  Evidence (PMID 20477901; Homo sapiens; Inhibits translation): The study confirmed p21(cip1) and numb proteins as targets of musashi1, suggesting additionally p27(kip1) in cell-cycle regulation and jagged-1 in notch .
3. CAMK1 (Calcium/calmodulin-dependent protein kinase type 1) down-regulates NUMB by phosphorylation at Ser276 (EQLARQGsFRGFPAL).
  Evidence (PMID 17022975; Homo sapiens): Based on experiments using numb mutants, both the initial phosphorylation of ser(264) and the subsequent phosphorylation of ser(283) are sufficient to abolish the binding of numb to ap-2.
4. PRKCI (Protein kinase C iota type) down-regulates NUMB by phosphorylation.
  Evidence (PMID 17609107; Homo sapiens): Numb is regulated by phosphorylation since the protein is released from ccss and no longer binds integrins when phosphorylated by atypical protein kinase c (apkc).
5. LNX2 (Ligand of Numb protein X 2) destabilizes NUMB by polyubiquitination.
  Evidence (PMID 26451611; in vitro): Polyubiquitination of Human Numb by LNX2. The Zn-RING-Zn domain of LNX2 is a dimer and assumes a rigid elongated structure that undergoes autoubiquitination and undergoes N-terminal polyubiquitination. LNX2 can bind numb and induce its ubiquitination and subsequent proteasomal degradation
6. MSI2 (RNA-binding protein Musashi homolog 2) represses the expression of NUMB by transcriptional regulation (indirect).
  Evidence (PMID 21084860; Homo sapiens, leukemia cell): Msi2 was shown to be upregulated in blast crisis cml and to negatively regulate expression ofnumb.
7. SATB1 (DNA-binding protein SATB1) represses the expression of NUMB by transcriptional regulation (indirect).
  Evidence (PMID 23563689; Homo sapiens, hematopoietic stem cell): Satb1 simultaneously repressed sets of genes encoding molecules involved in HSC activation and cellular polarity, including Numb and Myc
8. LNX1 (E3 ubiquitin-protein ligase LNX) down-regulates NUMB by ubiquitination.
  Evidence (PMID 11782429; Homo sapiens): Lnx functions as a ring type e3 ubiquitin ligase that targets the cell fate determinant numb for ubiquitin-dependent degradation.
9. LNX2 (Ligand of Numb protein X 2) destabilizes NUMB by ubiquitination.
  Evidence (PMID 32714586; Homo sapiens): Notably LNX2 knockdown caused an increase in NUMB levels and decreased levels of the NOTCH2 intracellular domain , as well as decreased expression of the NOTCH target gene Hes1 . They also showed for the first time that LNX2 could indeed ubiquitinate NUMB, something that had previously only been shown for LNX1.
10. MDM2 (E3 ubiquitin-protein ligase Mdm2) down-regulates NUMB by ubiquitination.
  Evidence (PMID 12646252; Homo sapiens, U2-OS cell): These data strongly suggest thatmdm2functions as the ubiquitin ligase toward hnumb and that it induces its degradation in intact cells.
11. SIAH1 (E3 ubiquitin-protein ligase SIAH1) down-regulates NUMB by ubiquitination.
  Evidence (PMID 11752454; Homo sapiens): We report that siah-1 interacts directly with and promotes the degradation of the cell fate regulator numb.
12. SLC30A9 (Proton-coupled zinc antiporter SLC30A9, mitochondrial) destabilizes NUMB by ubiquitination.
  Evidence (PMID 11782429; Homo sapiens): Lnx functions as a ring type e3 ubiquitin ligase that targets the cell fate determinant numb for ubiquitin-dependent degradation.
13. AAK1 (AP2-associated protein kinase 1) acts, with unknown effect, on NUMB by phosphorylation at Thr102 (LRVVDEKtKDLIVDQ).
  Evidence (PMID 18657069; Homo sapiens): Numb is phosphorylated by aak1, while little aak1-dependent phosphorylation is observed in t102a numb immunoprecipitants